MNXR160301: Phosphatidate phosphatase(18:0/18:3(6Z,9Z,12Z))

Reaction: 1,2-Diacyl-sn-glycerol(18:0/18:3(6Z,9Z,12Z)) + phosphate = 1-octadecanoyl-2-6,9,12-octadecatrienoyl-sn-glycerol-3-phosphate + H2O
Not balanced or not checked.
Compounds:
- 1,2-Diacyl-sn-glycerol(18:0/18:3(6Z,9Z,12Z)) (MNXM1091537; biggM:12dgr180183n6)
- phosphate (MNXM9; chebi:43474), HO4P, charge -2, SMILES [H]OP(=O)([O-])[O-]
- 1-octadecanoyl-2-6,9,12-octadecatrienoyl-sn-glycerol-3-phosphate (MNXM1093549; biggM:pa180183n6)
- H2O (WATER; mnx:WATER), H2O, charge 0, SMILES [H]O[H]

The same reaction in each source database:
- BiGG PAPA_STC_GLNA_c (Phosphatidate phosphatase(18:0/18:3(6Z,9Z,12Z))): Phosphate + 1,2-Diacyl-sn-glycerol(18:0/18:3(6Z,9Z,12Z)) = H2O H2O + 1-octadecanoyl-2-6,9,12-octadecatrienoyl-sn-glycerol-3-phosphate
